MNXR133726: N-acyl-aliphatic-L-amino acid amidohydrolase

Reaction: L-leucine (MNXM1106761) + acetate (MNXM26) = N-acetyl-L-leucine (MNXM4711) + H2O (WATER)
Mass and charge balanced.
Compounds:
- L-leucine (MNXM1106761; chebi:57427), C6H13NO2, charge 0, SMILES CC(C)C[C@H]([NH3+])C(=O)[O-]
- acetate (MNXM26; chebi:30089), C2H3O2, charge -1, SMILES CC(=O)[O-]
- N-acetyl-L-leucine (MNXM4711; chebi:58270), C8H14NO3, charge -1, SMILES CC(=O)N[C@@H](CC(C)C)C(=O)[O-]
- H2O (WATER; mnx:WATER), H2O, charge 0, SMILES [H]O[H]
EC numbers: 3.5.1.14 (N-acyl-aliphatic-L-amino acid amidohydrolase)

The same reaction in each source database:
- Rhea 81115: N-acetyl-L-leucine + H2O = L-leucine + acetate
- SABIO-RK 8151: H2O + N-Acetyl-L-leucine = L-Leucine + Acetate
